Calpain-3 (gene CAPN3, UniProt P51186, BMDBP01308)

Organism: Bos taurus
Type: enzyme
EC: 3.4.22.54
General function: Involved in calcium ion binding
Specific function: Calcium-regulated non-lysosomal thiol-protease.

Associated metabolites
Calcium